Pathway figure: High DKK3 expression related to immunosuppression was associated with poor prognosis in glioblastoma: machine learning approach
Paper: High DKK3 expression related to immunosuppression was associated with poor prognosis in glioblastoma: machine learning approach. Myung-Hoon Han, et al. Cancer Immunol Immunother. 2022;71(12):3013-3027. PMC9588473, F4
Text mining of the figure suggests these Homo sapiens genes: DKK3, TGFB2, TCF7, CD4, DKK2, SFRP1

Caption: Bioinformatics analysis of DKK3 and Genomics of Drug Sensitivity in Cancer (GDSC) database analysis. A A protein–protein interaction network was constructed among the whole gene sets related to the immune system process; B a protein–protein interaction network was constructed among the gene sets associated with the Wnt/β-catenin pathway; C grouping of networks based on functionally enriched GO terms and pathways using Cytoscape software (version 3.9.0) and ClueGO application (version 2.5.8) (https://cytoscape.org/): DKK3 is indirectly linked to immune cell regulation (CD4 + and CD8 + T cells) as well as signal pathways related to migration, invasion and apoptosis; D Pearson’s correlation analysis showing the natural log of the half-maximal inhibitory concentration (LN IC50) values of navitoclax (ABT-263) in GBM cancer cell lines (red, low DKK3 expression; gray, high DKK3 expression). Boxplot showing the LN IC50 values of navitoclax (ABT-263) in GBM cancer cell lines based on low (red) and high (gray) DKK3 expression (p = 0.023)
